SK&F 83959
Drosophila melanogaster, Comparative Toxicogenomics Database, MeSH C080703

Effects on cell and tissue processes:
- SK&F 83959 results in decreased response to paraquat, in Nervous System (PMID 25158689)
